mtrA regulon
Corynebacterium glutamicum ATCC 13032, CoryneRegNet 7

Regulator gene: cg0862

Activated targets (21):
- betP (cg1016): site atcacaatgacataacgat, experimental, PMID 17064374, 21183673
- cg0859: site ataacaagtcaataacaaa, experimental, PMID 21183673
- cg1612: site gtcacaaaatgatttcagt, experimental, PMID 21183673
- proP (cg3395): site gttacaaattggtcacatt, experimental, PMID 17064374, 21183673
- cg1665: site gtaacagatctgtttctat, experimental, PMID 21183673
- cg1942: site atatcattcctataacaat, experimental, PMID 21183673
Operon starting at cg2789
  - nrdH (cg2789): site gtaacgattctgtaacgga, experimental, PMID 21183673
  - nrdE (cg2786): experimental, PMID 21183673
  - nrdI (cg2787): experimental, PMID 21183673
Operon starting at cg0133
  - cg0134: experimental, PMID 21183673
  - cg0133: site ataacatttgcattacggt, experimental, PMID 21183673
- cg0980: site ataacaagatggtctcaat, experimental, PMID 21183673
- cg2777: site aggacattgttatgacaag, experimental, PMID 21183673
Operon starting at cg1517
  - cg1517: site atatcattcctataacaat, experimental, PMID 21183673
- cg1943: site aacagatatcgcgaacgag, experimental, PMID 21183673
- cg2052: site gtaacattcttattacaag, experimental, PMID 21183673
- cg2096: site ataacatttttgttgcaat, experimental, PMID 21183673
- cg0282: site gtaacggatttatatcaat, experimental, PMID 21183673
- cg0715: site acaacaattcgttcacgat, experimental, PMID 21183673
- cg0896: site atcacgtacatataaggat, experimental, PMID 21183673
- cg3254: site atcaccttttaataacaat, experimental, PMID 21183673

Repressed targets (10):
- cg2402: site ataaggttacgaaaccgca and ataacggttcgataacgac, experimental, PMID 17064374, 21183673
- cg2747: site gtcacaacttgataacgga, experimental, PMID 17064374, 21183673
Operon starting at cg1037
  - cg1039: experimental, PMID 21183673
  - pdxK (cg1041): experimental, PMID 21183673
  - ksgA (cg1038): experimental, PMID 21183673
  - cg1040: experimental, PMID 21183673
  - cg1037: site gtcacaatacggtaacaaa, experimental, PMID 21183673
Operon starting at cg3138
  - cg3138: site gtcacaaaatggacactc, experimental, PMID 21183673
  - cg3139: experimental, PMID 21183673
- cg0858: site ataacaagtcaataacaaa, experimental, PMID 21183673
